ModelSEED biochemistry: compounds

3,5-dihydroxybenzoate (cpd26057): formula C7H5O4, charge -1, mass 154.0; SMILES O=C([O-])c1cc(O)cc(O)c1; InChIKey UYEMGAFJOZZIFP-UHFFFAOYSA-M; synonyms 3,5-dihydroxybenzoic acid; 5-carboxyresorcinol; MetaCyc CPD0-1274
1-amino-1,3-cyclohexanedicarboxylic acid (cpd26058): formula C8H12NO4, charge -1, mass 187.0; SMILES [NH3+][C@]1(C(=O)[O-])CCC[C@@H](C(=O)[O-])C1; InChIKey FOJYRYZUTAPBAJ-SVGQVSJJSA-M; synonyms cyclogutamate; MetaCyc CPD0-1276
R. sphaeroides lipid A (cpd26062): formula C74H135N2O21P, charge -2, mass 1500.0; SMILES CCCCCCCC/C=C\CCCC(=O)O[C@H](CCCCCCCCCCC)CC(=O)N[C@H]1[C@H](OC[C@H]2O[C@H](O)[C@H](NC(=O)C[C@H](O)CCCCCCCCCCC)[C@@H](OC(=O)C[C@H](O)CCCCCCC)[C@@H]2O)O[C@H](CO)[C@@H](OP(=O)([O-])[O-])[C@@H]1OC(=O)C[C@H](O)CCCCCCC; InChIKey NDMUIAKXXDDRBY-NTMQKSBJSA-L; synonyms lipid A (R. sphaeroides); MetaCyc CPD0-1284
L-rhamnitol-1-phosphate (cpd26063): formula C6H13O8P, charge -2, mass 246.0; SMILES C[C@H](O)[C@H](O)[C@@H](O)[C@@H](O)COP(=O)([O-])[O-]; InChIKey ZCDHQTZAGLCRPK-BXKVDMCESA-L; synonyms L-rhamnitol 1-phosphate; MetaCyc CPD0-1286
8-hydroxyquinoline-5-sulfonic acid (cpd26064): formula C9H6NO4S, charge -1, mass 225.0; SMILES O=S(=O)([O-])c1ccc(O)c2ncccc12; InChIKey LGDFHDKSYGVKDC-UHFFFAOYSA-M; MetaCyc CPD0-1288
(1/2,5,6)-2-(3-azibutylthio)-5,6-epoxy-3-cyclohexen-1-ol (cpd26066): formula C10H14N2O2S, charge 0, mass 226.0; SMILES CC1(CCSC2C=CC3OC3C2O)N=N1; InChIKey YQXRPUYJCCCKEH-UHFFFAOYSA-N; MetaCyc CPD0-1294
1-ethyl-3-(3-dimethylaminopropyl)-carbodiimide (cpd26067): formula C8H18N3, charge 1, mass 155.0; SMILES CCN=C=NCCC[NH+](C)C; InChIKey LMDZBCPBFSXMTL-UHFFFAOYSA-O; MetaCyc CPD0-1296
phenyl-1-thio-beta-D-galactopyranoside (cpd26071): formula C12H16O5S, charge 0, mass 272.0; SMILES OCC1OC(Sc2ccccc2)C(O)C(O)C1O; InChIKey OVLYAISOYPJBLU-UHFFFAOYSA-N; MetaCyc CPD0-1302
o-nitrophenol beta-thiogalactoside (cpd26072): formula C12H15NO7S, charge 0, mass 317.0; SMILES O=[N+]([O-])c1ccccc1S[C@H]1O[C@H](CO)[C@H](O)[C@H](O)[C@H]1O; InChIKey SZAOZNVCHHBUDZ-NBIDRCSRSA-N; MetaCyc CPD0-1303
beta-D-galactopyranosyl trimethylammonium bromide (cpd26073): formula C9H20NO5, charge 1, mass 222.0; SMILES C[N+](C)(C)[C@@H]1O[C@H](CO)[C@H](O)[C@H](O)[C@H]1O; InChIKey XJJVSXNWONDQRZ-QMGXLNLGSA-N; MetaCyc CPD0-1304
conduritol C cis-epoxide (cpd26074): formula C6H10O5, charge 0, mass 162.0; SMILES OC1C(O)C(O)[C@@H](O)C2OC12; InChIKey ZHMWOVGZCINIHW-DZBLYZJGSA-N; MetaCyc CPD0-1305
2,3-decadienoyl-N-acetylcysteamine (cpd26075): formula C14H23NO2S, charge 0, mass 269.0; SMILES CCCCCCC#CCC(=O)N(CCS)C(C)=O; InChIKey CURZPLQTHZPEBP-UHFFFAOYSA-N; synonyms 3-decynethioic acid, S-(2-(acetylamino)ethyl) ester; 3-decynoyl-N-acetylcysteamine; N-acetyl-N-(2-sulfanylethyl)-3-decynamide; MetaCyc CPD0-1306; reaction: (2Z,3Z)-deca-2,3-dienoyl-N-acetylcysteamine <=> 2,3-decadienoyl-N-acetylcysteamine (rxn44985)
2-acetylpropane (cpd26076): formula C5H10O, charge 0, mass 86.0; SMILES CC(=O)C(C)C; InChIKey SYBYTAAJFKOIEJ-UHFFFAOYSA-N; synonyms 3-methyl-2-butanone; isopropyl methyl ketone; MetaCyc CPD0-1307
(4-sulfophenyl)mercury (cpd26077): formula C6H4HgO3S, charge -1, mass 358.0; SMILES O=S(=O)([O-])c1cc[c]([Hg])cc1; InChIKey KQAOIKIZSJJTII-UHFFFAOYSA-M; synonyms 4-mercuriphenylsulfonate; PMBS; p-mercuribenzenesulfonic acid; MetaCyc CPD0-1309
2-keto-4-hydroxybutyrate (cpd26078): formula C4H5O4, charge -1, mass 118.0; SMILES O=C([O-])C(=O)CCO; InChIKey PUWWONYMIXRVQF-UHFFFAOYSA-M; synonyms 2-keto-4-hydroxybutanoate; MetaCyc CPD0-1310
5-fluoropyrimidin-2-one-ribonucleoside (cpd26079): formula C9H11FN2O5, charge 0, mass 246.0; SMILES O=c1ncc(F)cn1[C@@H]1O[C@H](CO)[C@@H](O)[C@H]1O; InChIKey BISROEGZKWHITE-WCTZXXKLSA-N; MetaCyc CPD0-1311
pyrimidin-2-one-ribonucleoside (cpd26080): formula C9H12N2O5, charge 0, mass 228.0; SMILES O=c1ncccn1[C@@H]1O[C@H](CO)[C@@H](O)[C@H]1O; InChIKey RPQZTTQVRYEKCR-WCTZXXKLSA-N; MetaCyc CPD0-1312
uridine-5'-diphosphate bromoacetol (cpd26081): formula C12H15BrN2O13P2, charge -2, mass 539.0; SMILES O=C(CBr)COP(=O)([O-])OP(=O)([O-])OC[C@H]1O[C@@H](n2ccc(=O)[nH]c2=O)[C@H](O)[C@@H]1O; InChIKey KUNNVLZBOWEQIC-QCNRFFRDSA-L; MetaCyc CPD0-1314
uridine-5'-diphosphate chloroacetol (cpd26082): formula C12H15ClN2O13P2, charge -2, mass 494.0; SMILES O=C(CCl)COP(=O)([O-])OP(=O)([O-])OC[C@H]1O[C@@H](n2ccc(=O)[nH]c2=O)[C@H](O)[C@@H]1O; InChIKey RTOKQNPULGAVTE-QCNRFFRDSA-L; MetaCyc CPD0-1315
5-fluoro-xylulose (cpd26083): formula C5H9FO4, charge 0, mass 152.0; SMILES O=C(CO)[C@@H](O)[C@H](O)CF; InChIKey DZPAPJMTQBXJAM-WUJLRWPWSA-N; MetaCyc CPD0-1316
an unknown C3 fragment (cpd26084): MetaCyc CPD0-1317; reaction: 4-hydroxy-2,3-pentanedione-5-phosphate <=> 2-Phosphoglycolate + an unknown C3 fragment (rxn26349)
5'-deoxyuridine (cpd26085): formula C9H12N2O5, charge 0, mass 228.0; SMILES C[C@H]1O[C@@H](n2ccc(=O)[nH]c2=O)[C@H](O)[C@@H]1O; InChIKey WUBAOANSQGKRHF-XVFCMESISA-N; MetaCyc CPD0-1319
5'-azido-5-deoxyuridine (cpd26086): formula C9H11N5O5, charge 0, mass 269.0; SMILES [N-]=[N+]=NC[C@H]1O[C@@H](n2ccc(=O)[nH]c2=O)[C@H](O)[C@@H]1O; InChIKey ZXEWVLLJHQSJOW-XVFCMESISA-N; MetaCyc CPD0-1320
5'-iodo-5'-deoxyuridine (cpd26087): formula C9H11IN2O5, charge 0, mass 354.0; SMILES O=c1ccn([C@@H]2O[C@H](CI)[C@@H](O)[C@H]2O)c(=O)[nH]1; InChIKey NEMNIUYGXIQPPK-XVFCMESISA-N; MetaCyc CPD0-1321
5'-amino-5'-deoxyuridine (cpd26088): formula C9H14N3O5, charge 1, mass 243.0; SMILES [NH3+]C[C@H]1O[C@@H](n2ccc(=O)[nH]c2=O)[C@H](O)[C@@H]1O; InChIKey DJYTWLADTBMTBF-XVFCMESISA-O; MetaCyc CPD0-1322
P1-uridyl-P2-phenyl diphosphate (cpd26089): formula C15H16N2O12P2, charge -2, mass 480.0; SMILES O=c1ccn([C@@H]2O[C@H](COP(=O)([O-])OP(=O)([O-])Oc3ccccc3)[C@@H](O)[C@H]2O)c(=O)[nH]1; InChIKey ZHUWBKDWWGKIEN-FMKGYKFTSA-L; MetaCyc CPD0-1324
P1-uridyl-P2-methyl diphosphate (cpd26090): formula C10H14N2O12P2, charge -2, mass 418.0; SMILES COP(=O)([O-])OP(=O)([O-])OC[C@H]1O[C@@H](n2ccc(=O)[nH]c2=O)[C@H](O)[C@@H]1O; InChIKey QEXWQSCECHIMQL-ZOQUXTDFSA-L; MetaCyc CPD0-1325
p-(bromoacetamido)phenyl uridyl pyrophosphate (cpd26091): formula C17H18BrN3O13P2, charge -2, mass 616.0; SMILES O=C(CBr)Nc1ccc(OP(=O)([O-])OP(=O)([O-])OC[C@H]2O[C@@H](n3ccc(=O)[nH]c3=O)[C@H](O)[C@@H]2O)cc1; InChIKey RQKFRKXXIQLRRR-RAEVTNRLSA-L; MetaCyc CPD0-1326
MurNAc(alpha-methyl)-L-Ala-D-Glu (cpd26092): formula C20H31N3O12, charge -2, mass 507.0; SMILES CO[C@H]1O[C@H](CO)[C@@H](O)[C@H](O[C@H](C)C(=O)N[C@@H](C)C(=O)N[C@H](CCC(=O)[O-])C(=O)[O-])[C@H]1NC(C)=O; InChIKey BIKQFKLJXJNHSA-WBSVRSHBSA-L; synonyms N-acetylmuramate(alpha-methyl)-L-alanyl-D-glutamate; MetaCyc CPD0-1328
MurNAc(beta-methyl)-L-Ala-D-Glu (cpd26093): formula C20H31N3O12, charge -2, mass 507.0; SMILES CO[C@@H]1O[C@H](CO)[C@@H](O)[C@H](O[C@@H](C)C(=O)N[C@@H](C)C(=O)N[C@H](CCC(=O)[O-])C(=O)[O-])[C@H]1NC(C)=O; InChIKey BIKQFKLJXJNHSA-YOHKQWGNSA-L; synonyms N-acetylmuramate(beta-methyl)-L-alanyl-D-glutamate; MetaCyc CPD0-1329
1-phospho-N-acetylmuramoyl-L-alanyl-D-glutamate (cpd26094): formula C19H28N3O15P, charge -4, mass 573.0; SMILES CC(=O)N[C@H]1[C@@H](OP(=O)([O-])[O-])O[C@H](CO)[C@@H](O)[C@@H]1O[C@H](C)C(=O)N[C@@H](C)C(=O)N[C@H](CCC(=O)[O-])C(=O)[O-]; InChIKey SDYMUBKMNQXUQU-ZUYCGGNHSA-J; synonyms P1-MurNAc-L-Ala-D-Glu; MetaCyc CPD0-1330
DDP-N-acetylmuramoyl-L-alanyl-D-glutamate (cpd26095): formula C28H41N5O23P2, charge -4, mass 881.0; SMILES CC(=O)N[C@H]1[C@@H](OP(=O)([O-])OP(=O)([O-])OC[C@H]2O[C@@H](N3CCC(=O)NC3=O)[C@H](O)[C@@H]2O)O[C@H](CO)[C@@H](O)[C@@H]1O[C@H](C)C(=O)N[C@@H](C)C(=O)N[C@H](CCC(=O)[O-])C(=O)[O-]; InChIKey IJISLPJICCLYTM-HPUCEMLMSA-J; synonyms dihydrouridine-diphosphate-N-acetylmuramoyl-L-alanyl-D-glutamate; MetaCyc CPD0-1331
DDP-N-acetylmuramoyl-L-alanyl-D-glutamyl-meso-2,6-diaminoheptanediote (cpd26096): formula C41H63N9O28P2, charge -4; SMILES CC(=O)N[C@H]1[C@@H](OP(=O)([O-])OP(=O)([O-])OC[C@H]2O[C@@H](N3CCC(=O)NC3=O)[C@H](O)[C@@H]2O)O[C@H](CO)[C@@H](O)[C@@H]1O[C@H](C)C(=O)N[C@@H](C)C(=O)N[C@H](CCC(=O)N[C@@H](CCC[C@@H]([NH3+])C(=O)[O-])C(=O)N[C@H](C)C(=O)N[C@H](C)C(=O)[O-])C(=O)[O-]; InChIKey CICTVXAJVKVKJA-MCZXNMLPSA-J; synonyms DDP-N-acetylmuramoyl-L-alanyl-D-glutamyl-meso-2,6-diaminoheptanedioate; DDP-N-acetylmuramoyl-L-alanyl-gamma-D-glutamyl-meso-2,6-diaminoheptanedioate; MetaCyc CPD0-1333
beta-cyano-L-alanine (cpd26097): formula C3H3N2O2, charge -1, mass 100.0; SMILES N#C[C@H](N)C(=O)[O-]; InChIKey RQMFZXWHCJWDQQ-REOHCLBHSA-M; synonyms 3-nitrilo-L-alanine; amino(cyano)acetate; MetaCyc CPD0-1336
dihydro-UDP-MurNAc (cpd26098): formula C20H30N3O19P2, charge -3, mass 681.0; SMILES CC(=O)N[C@H]1[C@@H](OP(=O)([O-])OP(=O)([O-])OC[C@H]2O[C@@H](N3CCC(=O)NC3=O)[C@H](O)[C@@H]2O)O[C@H](CO)[C@@H](O)[C@@H]1O[C@H](C)C(=O)[O-]; InChIKey XWNXAZKOWITICB-MQTLHLSBSA-K; synonyms dihydro-UDP-N-acetylmuramate; dihydro-UDP-N-acetylmuramic acid; MetaCyc CPD0-1337
beta-anomer of UDP-N-acetylmuramate (cpd26099): formula C20H28N3O19P2, charge -3, mass 679.0; SMILES CC(=O)N[C@H]1[C@H](OP(=O)([O-])OP(=O)([O-])OC[C@H]2O[C@@H](n3ccc(=O)[nH]c3=O)[C@H](O)[C@@H]2O)O[C@H](CO)[C@@H](O)[C@@H]1O[C@H](C)C(=O)[O-]; InChIKey NQBRVZNDBBMBLJ-DAUPKUNTSA-K; synonyms UDP-N-acetyl-beta-D-muramate; MetaCyc CPD0-1338
5-mercaptodeoxyuridine (cpd26100): formula C9H11N2O5S, charge -1, mass 260.0; SMILES O=c1[nH]c(=O)n([C@H]2C[C@H](O)[C@@H](CO)O2)cc1[S-]; InChIKey NYTIUBZWEKOZRY-HBPOCXIASA-M; MetaCyc CPD0-1342
5-bromo-dCTP (cpd26101): formula C9H11BrN3O13P3, charge -4, mass 546.0; SMILES Nc1nc(=O)n([C@H]2C[C@H](O)[C@@H](COP(=O)([O-])OP(=O)([O-])OP(=O)([O-])[O-])O2)cc1Br; InChIKey UYPHYZSNRPGPAN-RRKCRQDMSA-J; MetaCyc CPD0-1343
5-iodo-dCTP (cpd26102): formula C9H11IN3O13P3, charge -4, mass 593.0; SMILES Nc1nc(=O)n([C@H]2C[C@H](O)[C@@H](COP(=O)([O-])OP(=O)([O-])OP(=O)([O-])[O-])O2)cc1I; InChIKey OOMLBPVHGFQCCL-RRKCRQDMSA-J; synonyms 5-iodo-2'-deoxycytidine-5'-triphosphate; 5-iododeoxycytidine triphosphate; 5-iododeoxycytidine-5'-triphosphate; MetaCyc CPD0-1344
hydroxymethyl-dCDP (cpd26103): formula C10H14N3O11P2, charge -3, mass 418.0; SMILES Nc1nc(=O)n([C@H]2C[C@H](O)[C@@H](COP(=O)([O-])OP(=O)([O-])[O-])O2)cc1CO; InChIKey RQKDPSTWKKMBPM-XLPZGREQSA-K; MetaCyc CPD0-1345
hydroxymethyl-dCTP (cpd26104): formula C10H13N2O15P3, charge -4, mass 498.0; SMILES O=c1[nH]c(=O)n([C@@H]2C[C@H](O)[C@H](COP(=O)([O-])OP(=O)([O-])OP(=O)([O-])[O-])O2)cc1CO; InChIKey RLHFVRMIEVOHOR-FXQIFTODSA-J; synonyms CPD0-1346; MetaCyc CPD0-1346
L-threonine amide (cpd26105): formula C4H11N2O2, charge 1, mass 118.0; SMILES C[C@@H](O)[C@H]([NH3+])C(N)=O; InChIKey PZUOEYPTQJILHP-GBXIJSLDSA-O; MetaCyc CPD0-1351
TTTPP (cpd26106): formula C12H16N4O7P2S2, charge -2, mass 456.0; SMILES Cc1ncc(Cn2c(C)c(CCOP(=O)([O-])OP(=O)([O-])O)sc2=S)c(N)n1; InChIKey SYRCOKXTJAASDE-UHFFFAOYSA-L; synonyms diphosphoric acid, mono(2-(3-((4-amino-2-methyl-5-pyrimidinyl)methyl)-2,3-dihydro-4-methyl-2-thioxo-5-thiazolyl)ethyl) ester; thiamin thiothiazolone diphosphate; thiamine thiothiazolone diphosphate; thiamine thiothiazolone pyrophosphate; MetaCyc CPD0-1352
fluoropyruvate (cpd26107): formula C3H2FO3, charge -1, mass 106.0; SMILES O=C([O-])C(=O)CF; InChIKey CXABZTLXNODUTD-UHFFFAOYSA-M; synonyms beta-fluoropyruvate; MetaCyc CPD0-1353
tetrahydro-TPP (cpd26108): formula C12H19N4O7P2S, charge -3, mass 428.0; SMILES Cc1ncc(CN2CSC(CCOP(=O)([O-])OP(=O)([O-])[O-])C2C)c(N)n1; InChIKey QMLRZDVHAMEWFV-UHFFFAOYSA-K; synonyms tetrahydrothiamin pyrophosphate; tetrahydrothiamine diphosphate; MetaCyc CPD0-1354
(S)-farnesyl thiopyrophosphate (cpd26109): formula C15H26O6P2S, charge -2, mass 398.0; SMILES CC(C)=CCC/C(C)=C/CC/C(C)=C/CSP(=O)([O-])OP(=O)([O-])O; InChIKey MYMLCRQRXFRQGP-YFVJMOTDSA-L; MetaCyc CPD0-1356
2-iodo-L-isoleucine-NHSO2-AMP (cpd26110): formula C16H22IN6O10PS, charge -2, mass 650.0; SMILES CC[C@H](C)C(I)C(=O)[N-]S(=O)(=O)OP(=O)([O-])OC[C@H]1O[C@@H](n2cnc3c(N)ncnc32)[C@H](O)[C@@H]1O; InChIKey JEKWBXPDIVBJHT-AESUEXMWSA-L; MetaCyc CPD0-1357